Organism: Prochlorococcus marinus (strain MIT 9313)

Sub-pathway: L-isoleucine from 2-oxobutanoate
Step 2 of 4: Ketol-acid reductoisomerase (NADP(+)), gene ilvC (PMT_0313), UniProt Q7V8M5, EC 1.1.1.86
  (2R)-2,3-dihydroxy-3-methylbutanoate + NADP(+) = (2S)-2-acetolactate + NADPH + H(+) [RHEA:22068]
  (2R,3R)-2,3-dihydroxy-3-methylpentanoate + NADP(+) = (S)-2-ethyl-2-hydroxy-3-oxobutanoate + NADPH + H(+) [RHEA:13493]
  Cofactors: Mg(2+)
  Function: Involved in the biosynthesis of branched-chain amino acids (BCAA). Catalyzes an alkyl-migration followed by a ketol-acid reduction of (S)-2-acetolactate (S2AL) to yield (R)-2,3-dihydroxy-isovalerate. In the isomerase reaction, S2AL is rearranged via a Mg-dependent methyl migration to produce 3-hydroxy-3-methyl-2-ketobutyrate (HMKB). In the reductase reaction, this 2-ketoacid undergoes a metal-dependent reduction by NADPH to yield (R)-2,3-dihydroxy-isovalerate.
  Evidence for the pathway: by sequence model
Step 3 of 4: Dihydroxy-acid dehydratase, gene ilvD (PMT_0560), UniProt Q7TV16, EC 4.2.1.9
  (2R)-2,3-dihydroxy-3-methylbutanoate => 3-methyl-2-oxobutanoate + H2O [RHEA:24809]
  (2R,3R)-2,3-dihydroxy-3-methylpentanoate => (S)-3-methyl-2-oxopentanoate + H2O [RHEA:27694]
  Cofactors: [2Fe-2S] cluster, Mg(2+)
  Function: Functions in the biosynthesis of branched-chain amino acids. Catalyzes the dehydration of (2R,3R)-2,3-dihydroxy-3-methylpentanoate (2,3-dihydroxy-3-methylvalerate) into 2-oxo-3-methylpentanoate (2-oxo-3-methylvalerate) and of (2R)-2,3-dihydroxy-3-methylbutanoate (2,3-dihydroxyisovalerate) into 2-oxo-3-methylbutanoate (2-oxoisovalerate), the penultimate precursor to L-isoleucine and L-valine, respectively.
  Evidence for the pathway: by sequence model

Pathway: L-isoleucine biosynthesis (amino-acid biosynthesis) in Prochlorococcus marinus (strain MIT 9313).
